The Synthetic DNA/alpha-Hemolysin Pore (DNA-HL) Family (TC 1.D.132)
============================================================

Transporter Classification Database family. Class 1: Channels/Pores; subclass 1.D: Non-Ribosomally Synthesized Channels.

The Synthetic DNA/alpha-Hemolysin Pore (DNA-HL) Family Henning-Knechtel et al. 2017 have developed a novel approach for creating membrane-spanning protein-based pores. The construction principle is based on using well-defined, circular DNA nanostructures to arrange a precise number of pore-forming protein toxin monomers. Protein pores are constructed with specifically set diameters with artificial alpha-hemolysin (αHL) pores. The DNA/αHL hybrid nanopores are composed of twelve, twenty or twenty-six monomers and show stable insertion into lipid bilayers. Electrical recordings and steady pore size-dependent current levels can be obtained. This approach successfully advances the applicability of nanopores, in particular towards label-free studies of single molecules in large nanoscaled biological structures (Henning-Knechtel et al. 2017). Macromolecular crowding facilitates ssDNA capture within α-hemolysin nanopores (Punia and Chaudhury 2024).